Protoporphyrin-IX biosynthesis in Paracoccus denitrificans (strain Pd 1222)

Class: Porphyrin-containing compound metabolism

Sub-pathway: 5-aminolevulinate from glycine
Step 1 of 1: 5-aminolevulinate synthase, gene hemA (Pden_1822), UniProt P43089, EC 2.3.1.37
  succinyl-CoA + glycine + H(+) = 5-aminolevulinate + CO2 + CoA [RHEA:12921]
  Cofactors: pyridoxal 5'-phosphate

Sub-pathway: coproporphyrinogen-III from 5-aminolevulinate
Step 2 of 4: Porphobilinogen deaminase, gene hemC (Pden_3630), UniProt A1B853, EC 2.5.1.61
  4 porphobilinogen + H2O = hydroxymethylbilane + 4 NH4(+) [RHEA:13185]
  Cofactors: dipyrromethane
  Function: Tetrapolymerization of the monopyrrole PBG into the hydroxymethylbilane pre-uroporphyrinogen in several discrete steps.
  Evidence for the pathway: by sequence model
Step 4 of 4: Uroporphyrinogen decarboxylase, gene hemE (Pden_3629), UniProt A1B852, EC 4.1.1.37
  uroporphyrinogen III + 4 H(+) = coproporphyrinogen III + 4 CO2 [RHEA:19865]
  Location: Cytoplasm
  Evidence for the pathway: by sequence model

Sub-pathway: protoporphyrinogen-IX from coproporphyrinogen-III (AdoMet route)
Step 1 of 1: Oxygen-independent coproporphyrinogen III oxidase, gene hemN (Pden_1851), UniProt Q51676, EC 1.3.98.3
  coproporphyrinogen III + 2 S-adenosyl-L-methionine = protoporphyrinogen IX + 2 5'-deoxyadenosine + 2 L-methionine + 2 CO2 [RHEA:15425]
  Cofactors: [4Fe-4S] cluster
  Location: Cytoplasm
  Function: Involved in the heme biosynthesis. Catalyzes the anaerobic oxidative decarboxylation of propionate groups of rings A and B of coproporphyrinogen III to yield the vinyl groups in protoporphyrinogen IX.
